In vitro Gamma-ray-induced inflammatory response is dominated by culturing conditions rather than radiation exposures
In vitro γ-ray-induced inflammatory response is dominated by culturing conditions rather than radiation exposures. G. Babini, et al. Sci Rep. 2015;5:9343. PMC4366819, F1

. Simplified view of the NF-kB pathway.

Possible Homo sapiens genes, matched automatically to the figure's text: NFKB2, NFKB1, NFKBIA, RELB, RELA, REL
